MNXR205024: reaction in the MetaNetX namespace

Reaction: PMF (MNXM01) [side 1] + all-cis-7,10,13-hexadecatrienoic acid (MNXM1107230) [side 2] = PMF (MNXM01) [side 2] + all-cis-7,10,13-hexadecatrienoic acid (MNXM1107230) [side 1]
Mass and charge balanced. Transport between compartments.
Compounds:
- PMF (MNXM01; mnx:PMF), H, charge 1, SMILES [H+]
- all-cis-7,10,13-hexadecatrienoic acid (MNXM1107230; chebi:22340), C16H26O2, charge 0, SMILES CC/C=C\C/C=C\C/C=C\CCCCCC(=O)O

The same reaction in each source database:
- VMH HEXDTRtm: h [cytosol] + (Z,Z,Z)-7,10,13-Hexadecatrienoic Acid [mitochondrion] => h [mitochondrion] + (Z,Z,Z)-7,10,13-Hexadecatrienoic Acid [cytosol]
